PPDPF (Homo sapiens): relations recorded in PhosphoSitePlus

PPDPF has its phosphorylation controlled by JAK2 [PMID 37477088].